# Paired boxes
Organism: Homo sapiens
Source: HGNC, mainclass

Members (9):
1. PAX1, PAX2, PAX3, PAX4, PAX5, PAX6, PAX7, PAX8, PAX9